Caption: Path‐net analysis. The interaction network for all significantly enriched pathways was done as a Path‐net. Nodes represent different pathways and the size of each circle is determined by the number of other genes that interact with this gene. Mitogen‐activated protein kinase (MAPK) signalling pathway plays a central role with the highest number of interactions with other pathways
Paper: LncRNA‐mRNA expression profiles and functional networks in osteoclast differentiation. Wenjie Liu, et al. J Cell Mol Med. 2020 Sep;24(17):9786-9797. PMC7520269, F5
Pathway figure: Path‐net analysis
